Rhizobactin biosynthesis in Rhizobium meliloti (strain 1021) (Ensifer meliloti) (Sinorhizobium meliloti)

Class: Siderophore biosynthesis

Member: Diaminobutyrate--2-oxoglutarate aminotransferase, gene rhbA (RA1258), UniProt Q9Z3R2, EC 2.6.1.76
  L-2,4-diaminobutanoate + 2-oxoglutarate = L-aspartate 4-semialdehyde + L-glutamate [RHEA:11160]
  Cofactors: pyridoxal 5'-phosphate
Member: L-2,4-diaminobutyrate decarboxylase, gene rhbB (RA1259), UniProt Q9Z3R1, EC 4.1.1.86
  L-2,4-diaminobutanoate + H(+) = propane-1,3-diamine + CO2 [RHEA:15689]
  Cofactors: pyridoxal 5'-phosphate
Member: Rhizobactin siderophore biosynthesis protein RhbC, gene rhbC (RA1260), UniProt Q9Z3R0
Member: Rhizobactin siderophore biosynthesis protein RhbD, gene rhbD (RA1261), UniProt Q9Z3Q9
Member: Rhizobactin siderophore biosynthesis protein RhbE, gene rhbE (RA1262), UniProt Q9Z3Q8, EC 1.-.-.-
  Cofactors: FAD
Member: Rhizobactin siderophore biosynthesis protein RhbF, gene rhbF (RA1263), UniProt Q9Z3Q7
